Pathway: Secondary metabolite biosynthesis
Organism: Nannizzia gypsea (strain ATCC MYA-4604 / CBS 118893) (Arthroderma gypseum)

Class: Secondary metabolite biosynthesis

Member: Non-reducing polyketide synthase nscA, gene nscA, UniProt E4V2N2, EC 2.3.1.-
  Cofactors: pantetheine 4'-phosphate
  Function: Non-reducing polyketide synthase; part of the gene cluster that mediates the biosynthesis of neosartoricin B, a prenylated anthracenone that probably exhibits T-cell antiproliferative activity, suggestive of a physiological role as an immunosuppressive agent (PubMed:23758576). The non-reducing polyketide synthase nscA probably synthesizes and cyclizes the decaketide backbone (By similarity). The hydrolase nscB then mediates the product release through hydrolysis followed by spontaneous decarboxylation (By similarity). The prenyltransferase nscD catalyzes the addition of the dimethylallyl group to the aromatic C5 (By similarity). The FAD-dependent monooxygenase nscC is then responsible for the stereospecific hydroxylation at C2 (By similarity). Neosartoricin B can be converted into two additional compounds neosartoricins C and D (By similarity). Neosartoricin C is a spirocyclic compound that is cyclized through the attack of C3 hydroxyl on C14, followed by dehydration (By similarity). On the other hand, neosartoricin D is a further cyclized compound in which attack of C2 on C14 in neosartoricin C results in the formation of the acetal-containing dioxabicyclo-octanone ring (By similarity). Both of these compounds are novel and possibly represent related metabolites of the gene cluster (By similarity).
  Evidence for the pathway: curator inference (PMID:23758576)
Member: Lactamase-like protein nscB, gene nscB, UniProt E4V2N5, EC 3.1.-.-
  Cofactors: Zn(2+)
  Function: Lactamase-like protein; part of the gene cluster that mediates the biosynthesis of neosartoricin B, a prenylated anthracenone that probably exhibits T-cell antiproliferative activity, suggestive of a physiological role as an immunosuppressive agent (PubMed:23758576). The non-reducing polyketide synthase nscA probably synthesizes and cyclizes the decaketide backbone (By similarity). The hydrolase nscB then mediates the product release through hydrolysis followed by spontaneous decarboxylation (By similarity). The prenyltransferase nscD catalyzes the addition of the dimethylallyl group to the aromatic C5 (By similarity). The FAD-dependent monooxygenase nscC is then responsible for the stereospecific hydroxylation at C2 (By similarity). Neosartoricin B can be converted into two additional compounds neosartoricins C and D (By similarity). Neosartoricin C is a spirocyclic compound that is cyclized through the attack of C3 hydroxyl on C14, followed by dehydration (By similarity). On the other hand, neosartoricin D is a further cyclized compound in which attack of C2 on C14 in neosartoricin C results in the formation of the acetal-containing dioxabicyclo-octanone ring (By similarity). Both of these compounds are novel and possibly represent related metabolites of the gene cluster (By similarity).
  Evidence for the pathway: curator inference (PMID:23758576)
Member: FAD-dependent monooxygenase nscC, gene nscC, UniProt E4V2N4, EC 1.-.-.-
  Cofactors: FAD
  Function: FAD-dependent monooxygenase; part of the gene cluster that mediates the biosynthesis of neosartoricin B, a prenylated anthracenone that probably exhibits T-cell antiproliferative activity, suggestive of a physiological role as an immunosuppressive agent (PubMed:23758576). The non-reducing polyketide synthase nscA probably synthesizes and cyclizes the decaketide backbone (By similarity). The hydrolase nscB then mediates the product release through hydrolysis followed by spontaneous decarboxylation (By similarity). The prenyltransferase nscD catalyzes the addition of the dimethylallyl group to the aromatic C5 (By similarity). The FAD-dependent monooxygenase nscC is then responsible for the stereospecific hydroxylation at C2 (By similarity). Neosartoricin B can be converted into two additional compounds neosartoricins C and D (By similarity). Neosartoricin C is a spirocyclic compound that is cyclized through the attack of C3 hydroxyl on C14, followed by dehydration (By similarity). On the other hand, neosartoricin D is a further cyclized compound in which attack of C2 on C14 in neosartoricin C results in the formation of the acetal-containing dioxabicyclo-octanone ring (By similarity). Both of these compounds are novel and possibly represent related metabolites of the gene cluster (By similarity).
  Evidence for the pathway: curator inference (PMID:23758576)
Member: Prenyltransferase nscD, gene nscD, UniProt E4V2N3, EC 2.5.1.-
  Function: Prenyltransferase; part of the gene cluster that mediates the biosynthesis of neosartoricin B, a prenylated anthracenone that probably exhibits T-cell antiproliferative activity, suggestive of a physiological role as an immunosuppressive agent (PubMed:23758576). The non-reducing polyketide synthase nscA probably synthesizes and cyclizes the decaketide backbone (By similarity). The hydrolase nscB then mediates the product release through hydrolysis followed by spontaneous decarboxylation (By similarity). The prenyltransferase nscD catalyzes the addition of the dimethylallyl group to the aromatic C5 (By similarity). The FAD-dependent monooxygenase nscC is then responsible for the stereospecific hydroxylation at C2 (By similarity). Neosartoricin B can be converted into two additional compounds neosartoricins C and D (By similarity). Neosartoricin C is a spirocyclic compound that is cyclized through the attack of C3 hydroxyl on C14, followed by dehydration (By similarity). On the other hand, neosartoricin D is a further cyclized compound in which attack of C2 on C14 in neosartoricin C results in the formation of the acetal-containing dioxabicyclo-octanone ring (By similarity). Both of these compounds are novel and possibly represent related metabolites of the gene cluster (By similarity).
  Evidence for the pathway: curator inference (PMID:23758576)
